Pathway figure: Immunomodulatory pathways triggered by fungal components in the tumor microenvironment
Paper: The role of gut mycobiome in responses to cancer immunotherapy. Natalia Szóstak, et al. Gut Microbes. 2025 Oct 29;17(1). PMC12578317, F1
Possible Homo sapiens genes, matched automatically to the figure's text: ERMAP, TAM, SYK, STAT1, CARD9, BCL10, MALT1, IRF4, SAP130, NLRP3, IL33

Caption: Schematic representation of the immunomodulatory pathways triggered by fungal components in the tumor microenvironment. This diagram illustrates the dual role of fungal ligands in modulating anti- and pro-tumor immune responses via C-type lectin receptors (CLRs) such as Dectin-1, Dectin-2, Dectin-3, and Mincle. Recognition of fungal components (e.g., β-glucans, α-mannans, TDM, SAP130) by CLRs on immune cells activates downstream signaling cascades involving Syk, CARD9, PKC-δ, and the NLRP3 inflammasome, leading to the production of cytokines such as IL-1β, IL-6, IL-9, IL-10, IL-17, and TNF-α. These pathways may promote either tumor-supporting inflammation (protumor pathway) or anti-tumor immunity through mechanisms such as phagocytosis, Th9 differentiation, or M1-like macrophage polarization
